MNXR146944: aldehyde:NAD+ oxidoreductase

Reaction: NADH + Carboxylate = an aldehyde + NAD(+) + H2O
Not balanced or not checked.
Compounds:
- NADH (MNXM10; chebi:57945), C21H27N7O14P2, charge -2, SMILES NC(=O)C1=CN([C@@H]2O[C@H](COP(=O)([O-])OP(=O)([O-])OC[C@H]3O[C@@H](N4C=NC5=C4N=CN=C5N)[C@H](O)[C@@H]3O)[C@@H](O)[C@H]2O)C=CC1
- Carboxylate (MNXM739615; keggC:C00060), CO2*, charge -1, SMILES [*]C(=O)[O-]
- an aldehyde (MNXM277; chebi:17478), CHO*, charge 0, SMILES [*]C=O
- NAD(+) (MNXM8; chebi:57540), C21H26N7O14P2, charge -1, SMILES NC(=O)C1=CC=C[N+]([C@@H]2O[C@H](COP(=O)([O-])OP(=O)([O-])OC[C@H]3O[C@@H](N4C=NC5=C4N=CN=C5N)[C@H](O)[C@@H]3O)[C@@H](O)[C@H]2O)=C1
- H2O (WATER; mnx:WATER), H2O, charge 0, SMILES [H]O[H]
EC numbers: 1.2.1.3 (aldehyde dehydrogenase (NAD(+))); 1.2.1.5 (aldehyde dehydrogenase [NAD(P)(+)])

The same reaction in each source database:
- KEGG R00538 (aldehyde:NAD+ oxidoreductase): Aldehyde + NAD+ + H2O <=> Carboxylate + NADH + H+
